Automatic matches of the figure's words to Homo sapiens gene names (unchecked): MAPK3, TFRC, MAPK1, MAPK8, MAPK14, MAPK11, MAPK13, MAPK9, MAPK10, MAPK12

Caption: Iron treatment in HEY cells leads to an imbalance in redox levels since ROS levels are increased and GSH (antioxidant) levels are decreased. Via IRP1/2 translational regulation of key targets involved in iron metabolism, FAC leads to increased ferritin and decreased CD71 protein levels. Iron leads to loss of OMM proteins (TOM20 and TOM70) in a MAPK and mitochondrial calcium uniporter-dependent manner. This was demonstrated via the use of U0126 (MAPK inhibitor) and Ru360 (MUC inhibitor). Activation of aconitase activity as well as increased mitochondrial damage contributes to cell death in HEY cells. Lysosomal and autophagic events are located downstream of the mitochondrial events.
Paper: Iron alters cell survival in a mitochondria-dependent pathway in ovarian cancer cells. Kyle Bauckman, et al. Biochem J. 2015 Mar 1;466(Pt 2):401-413. PMC4338747, Figure 6
Pathway figure: Iron alters cell survival in a mitochondria-dependent pathway in ovarian cancer cells
